A human signalling or metabolic network element (an asterisk marks a variant)

Definition:
EGF -> (ERBB2*+EGFR) -> PI3K -> PIP3 -> AKT -> MTOR -> S6K

Steps:
Step 1: EGF activates (ERBB2*+EGFR).
Step 2: (ERBB2*+EGFR) activates PI3K (PIK3CA, PIK3CB, PIK3CD).
Step 3: PI3K leads to PIP3 (Phosphatidylinositol-3, 4, 5-trisphosphate).
Step 4: PIP3 activates AKT (AKT1, AKT2, AKT3).
Step 5: AKT activates MTOR.
Step 6: MTOR activates S6K (RPS6KB1, RPS6KB2).

Variants:
2064v1 (ERBB2*)  ERBB2 overexpression

Metabolites:
Phosphatidylinositol-3,4,5-trisphosphate (C05981)

Genes:
EGF; epidermal growth factor (GeneID 1950)
ERBB2; erb-b2 receptor tyrosine kinase 2 (GeneID 2064)
EGFR; epidermal growth factor receptor (GeneID 1956)
PIK3CA; phosphatidylinositol-4,5-bisphosphate 3-kinase catalytic subunit alpha (GeneID 5290)
PIK3CB; phosphatidylinositol-4,5-bisphosphate 3-kinase catalytic subunit beta (GeneID 5291)
PIK3CD; phosphatidylinositol-4,5-bisphosphate 3-kinase catalytic subunit delta (GeneID 5293)
AKT1; AKT serine/threonine kinase 1 (GeneID 207)
AKT2; AKT serine/threonine kinase 2 (GeneID 208)
AKT3; AKT serine/threonine kinase 3 (GeneID 10000)
MTOR; mechanistic target of rapamycin (GeneID 2475)
RPS6KB1; ribosomal protein S6 kinase B1 (GeneID 6198)
RPS6KB2; ribosomal protein S6 kinase B2 (GeneID 6199)

Name of this network: ERBB2-overexpression to PI3K signaling pathway
KEGG network element N00034, Homo sapiens
Type: Variant

Network maps:
Pancreatic cancer (nt06262)
Breast cancer (nt06270)
PI3K signaling (cancer) (nt06214)

Pathways:
Breast cancer (hsa05224)
Pancreatic cancer (hsa05212)

Diseases:
Breast cancer (H00031)
Pancreatic cancer (H00019)

References:
Eroles P et al. Molecular biology in breast cancer: intrinsic subtypes and signaling pathways. Cancer Treat Rev 38:698-707 (2012) doi:10.1016/j.ctrv.2011.11.005
Dittrich A et al. The HER2 Signaling Network in Breast Cancer--Like a Spider in its Web. J Mammary Gland Biol Neoplasia 19:253-70 (2014) doi:10.1007/s10911-014-9329-5
Zhang MH et al. Estrogen receptor-positive breast cancer molecular signatures and therapeutic potentials (Review). Biomed Rep 2:41-52 (2014) doi:10.3892/br.2013.187
Chang Z et al. Deciphering the mechanisms of tumorigenesis in human pancreatic ductal epithelial cells. Clin Cancer Res 19:549-59 (2013) doi:10.1158/1078-0432.CCR-12-0032
